# cobalamin biosynthesis protein CobW
KEGG ortholog K02234
Symbol: cobW

Functional classification
* KEGG Orthology (KO) > Not Included in Pathway or Brite > Unclassified: metabolism > Cofactor metabolism

Genes in model organisms
* Pseudomonas aeruginosa PAO1: PA2945
* Synechocystis sp. PCC 6803: cobW

Cross-references
* COG: COG0523

References
* Crouzet J et al. Nucleotide sequence and genetic analysis of a 13.1-kilobase-pair Pseudomonas denitrificans DNA fragment containing five cob genes and identification of structural genes encoding Cob(I)alamin adenosyltransferase, cobyric acid synthase, and bifunctional cobinamide kinase-cobinamide phosphate guanylyltransferase. J Bacteriol 173:6074-87 (1991) PMID:1655697
